SO1758 regulon
Shewanella sp MR-7, RegPrecise 3

Regulator family: [Other]
Regulator locus tag: Shewmr7_2605
Regulog: SO1758 - Shewanellaceae
Regulator type: Transcription factor
Regulation mode: repressor
Size: 1 genes in 1 operons
Method: comparative genomics reconstruction; positions are relative to the first gene's start codon

Regulated operons:
Operon SO1756
  Site: ACTGACATGATGTTGTCAGT at -110 (score 6.7)
  SO1756 (Shewmr7_2607): Glyoxalase family protein
